Organism: Homo sapiens

Complexes listed under this subunit:
Intron-binding complex : AQR, ZNF830, [this subunit], ISY1, PPIE [ComplexPortal; PMID 37165190, 25599396, 14755292, 37369199]

Subunit: XAB2